SynGO synapse annotation of Nrxn3
GO-CAM causal activity model. Organism: Mus musculus.
Rationale: "In stratum lacunosum moleculare (SLM) of CA1, an area rich in GABAergic synapses formed by SST interneurons (Figures 3A and S2K), NRXN3 HA-tagged-protein concentrates in structures containing SST and vesicular inhibitory amino acid transporter VIAAT (Figure 3B) and is apposed to the GABAergic postsynaptic marker Gephyrin (Figure 3C). By contrast, no apposition was observed for the glutamatergic postsynaptic marker PSD95 (Figure 3C). Pre-embedding immunoelectron microscopy in CA1 SLM showed significant labeling at symmetric synapses on dendritic shafts, but not asymmetric synapses on spines (Figures 3D, 3E, and S3A). The vertical distribution from the midline of the synaptic cleft to the center of metal particles peaked in a presynaptic 0-10-nm bin, with the mean distance of 13.4 ± 1.7 nm presynaptic from the midline of the synaptic cleft (Figure 3F). Considering the size of antibodies and gold particles, this biased distribution suggests an exclusive presynaptic localization of NRXN3 AS5HA. ... Thus, the selective tagging of the endogenous NRXN3 AS5 proteoform uncovered an unexpected localization at specific populations of GABAergic synapses in vivo.". Experimental description: M&M: "The following mice strains were used in this study" Mus Musculus uniprot protein accession was obtained from BLAST search of AA sequence RSSIAAPYYDVPDYAGYPYDVPDYAGTARSSNAARSLRAALTWTWRLTYTLTPLIFISCVVHS from Figure 1b
Gene products: Nrxn3

Annotated activities:
1. activity of Nrxn3 [PMID 35550065]
   occurs in: presynaptic active zone membrane (part of GABA-ergic synapse (part of hippocampal formation)) [PMID 35550065]